A biochemical reaction

Equation
UDP-glucuronate + H2O <=> UDP + D-Glucuronate

Compounds
  H2O (C00001, H2O)
  UDP (C00015, C9H14N2O12P2)
  UDP-glucuronate (C00167, C15H22N2O18P2)
  D-Glucuronate (C00191, C6H10O7)

Substrate-product pairs
  UDP / UDP-glucuronate (RC00005)
  UDP-glucuronate / D-Glucuronate (RC00078)

Pathways
  Ascorbate and aldarate metabolism (map00053)
  Metabolic pathways (map01100)

The reaction described above: UDP-glucuronate glucuronohydrolase
KEGG reaction R08615

Enzymes
  glucuronosyltransferase (EC 2.4.1.17)

Orthologs
  glucuronosyltransferase (UGT, K00699): human UGT2B11, UGT2A1, UGT2B28, UGT1A10, UGT1A8, UGT1A7, UGT1A6, UGT1A5, UGT1A9, UGT1A4, UGT1A1, UGT1A3, UGT2A2, UGT2B4, UGT2B7, UGT2B10, UGT2B15, UGT2B17, UGT2A3

Cross-references
  RHEA: 26076

References
  Linster CL and Van Schaftingen E. Vitamin C. Biosynthesis, recycling and degradation in mammals. FEBS J 274:1-22 (2007) PMID:17222174
  Linster CL and Van Schaftingen E. Glucuronate, the precursor of vitamin C, is directly formed from UDP-glucuronate in liver. FEBS J 273:1516-27 (2006) PMID:16689937
